Type: chemical
Organism: Homo sapiens

Targets:
1. [this chemical] down-regulates the activity of ABL1 by chemical inhibition. PMID 22037378
2. [this chemical] down-regulates the activity of SRC by chemical inhibition. PMID 22037378

Regulator: PD173955
Identifier: CHEBI:49791